SLC5A7 mutation
KEGG variant 60482v1, Homo sapiens
Type: Loss of function
Gene: SLC5A7  high affinity choline transporter 1 isoform a

Variations:
- mutation; OmimVar: 608761

Networks:
- Neuroactive ligand signaling (nt06544)

Diseases:
- Congenital myasthenic syndrome (H00770)
- Distal hereditary motor neuropathies (H00856)

References:
- Barwick KE et al. Defective presynaptic choline transport underlies hereditary motor neuropathy. Am J Hum Genet 91:1103-7 (2012) doi:10.1016/j.ajhg.2012.09.019
- Bauche S et al. Impaired Presynaptic High-Affinity Choline Transporter Causes a Congenital Myasthenic Syndrome with Episodic Apnea. Am J Hum Genet 99:753-761 (2016) doi:10.1016/j.ajhg.2016.06.033
